Reaction: NAD+ + H2O + L-Glutamate <-> NADH + H+ + NH3 + 2-Oxoglutarate (SABIO-RK) (part 2 of 2)

Homo sapiens: glutamate dehydrogenase [NAD(P)+] (EC 1.4.1.3), GLUD2 (P49448), GLUD1 (P00367). Source: Cassette mutagenesis and photoaffinity labeling of adenine binding domain of ADP regulatory site within human glutamate dehydrogenase (PMID 12022886).
  reverse direction; activated by ADP; rate law Michaelis-Menten; recombinant; pH 8, 25 °C; Km(NADH) 8e-05 ± 1e-06 M, concentration(NH3) 0.1 M, concentration(2-Oxoglutarate) 0.01 M, concentration(NADH) 0 to 0.0001 M, concentration(ADP) 0.001 M, Vmax 2e-05 ± 3.333e-07 mol s^-1 g^-1
  reverse direction; activated by ADP
  reverse direction; activated by ADP; rate law Michaelis-Menten; recombinant; pH 8, 25 °C; concentration(NADH) 0.0001 M, concentration(NH3) 0.1 M, Km(2-Oxoglutarate) 0.00125 ± 4e-05 M, Vmax 2e-05 ± 3.333e-07 mol s^-1 g^-1, concentration(ADP) 0.001 M, concentration(2-Oxoglutarate) 0 to 0.01 M
Laccaria bicolor: glutamate dehydrogenase (EC 1.4.1.2). Source: Purification and characterization of the NAD-dependent glutamate dehydrogenase in the ectomycorrhizal fungus laccaria bicolor (Maire) orton (PMID 9454644).
  reverse direction; tissue mycelium; rate law Michaelis-Menten; pH 7.4, 30 °C; kcat 1137 s^-1, Km(NH3) 0.037 M, concentration(2-Oxoglutarate) 0.005 M, concentration(NH3) 0 to 0.14 M, concentration(NADH) 0.0002 M
  reverse direction; tissue mycelium; rate law Michaelis-Menten; pH 7.4, 30 °C; Km(2-Oxoglutarate) 0.00135 M, kcat 1137 s^-1, concentration(NADH) 0.0002 M, concentration(NH3) 0.14 M, concentration(2-Oxoglutarate) 0 to 0.005 M
  reverse direction; tissue mycelium; rate law Michaelis-Menten; pH 7.4, 30 °C; concentration(NADH) 0 to 0.0002 M, Km(NADH) 8.9e-05 M, concentration(NH3) 0.14 M, kcat 1137 s^-1, concentration(2-Oxoglutarate) 0.005 M
  forward direction; tissue mycelium; rate law Michaelis-Menten; pH 8.8, 30 °C; kcat 222.9 s^-1, concentration(L-Glutamate) 0.082 M, concentration(NAD+) 0 to 0.0012 M, Km(NAD+) 0.000282 M
  forward direction; tissue mycelium; rate law Michaelis-Menten; pH 8.8, 30 °C; concentration(NAD+) 0.0012 M, concentration(L-Glutamate) 0 to 0.0003 M, Km(L-Glutamate) 0.00024 to 0.0003 M, kcat 222.9 s^-1
  forward direction; tissue mycelium; rate law Negative Hill Cooperativity; pH 8.8, 30 °C; Hill coefficient(L-Glutamate) 0.3, S_half(L-Glutamate) 0.0036 M, concentration(NAD+) 0.0012 M, kcat 222.9 s^-1, concentration(L-Glutamate) 0 to 0.07 M
Mustela vison: glutamate dehydrogenase [NAD(P)+] (EC 1.4.1.3). Source: Activities of carbohydrate and amino acid metabolizing enzymes from liver of mink (Mustela vison) and preliminary observations on steady state kinetics of the enzymes (PMID 7584847).
  reverse direction; tissue liver; rate law Michaelis-Menten; pH 7.6, 37 °C; concentration(2-Oxoglutarate) 0.007 M, concentration(NH3) 0 to 0.1 M, concentration(NADH) 0.00015 M, Km(NH3) 0.03054 ± 0.00439 M
  reverse direction; tissue liver; rate law Michaelis-Menten; pH 7.6, 37 °C; concentration(NH3) 0.1 M, Km(2-Oxoglutarate) 0.00138 ± 0.00019 M, concentration(NADH) 0.00015 M, concentration(2-Oxoglutarate) 0 to 0.007 M
  reverse direction; tissue liver; rate law Michaelis-Menten; pH 7.6, 37 °C; Km(NADH) 0.000109 ± 0.00027 M, concentration(NADH) 0 to 0.00015 M, concentration(NH3) 0.1 M, concentration(2-Oxoglutarate) 0.007 M
Mycobacterium smegmatis: glutamate dehydrogenase (EC 1.4.1.2), gdh (A0R1C2). Source: Regulation of glutamate metabolism by protein kinases in mycobacteria (PMID 19019160).
  forward direction; recombinant; pH 8.5, 37 °C; Km(L-Glutamate) 0.083 M, concentration(L-Glutamate) 0.008 to 1.2 M, Vmax 2.167e-05 mol s^-1 g^-1, kcat 3.7 s^-1, concentration(NAD+) 0.002 M
  reverse direction; recombinant; pH 8.5, 37 °C; concentration(unknown compound) 8.5e-08 M, concentration(2-Oxoglutarate) 0.004 M, concentration(NADH) 0.001 M, kcat 24 s^-1, concentration(NH3) 0.0025 to 0.1 M, Vmax 0.0001383 mol s^-1 g^-1, Km(NH3) 0.045 M
Mycobacterium smegmatis: glutamate dehydrogenase (EC 1.4.1.2), gdh (A0R1C2), garA (P9WJA9). Source: Regulation of glutamate metabolism by protein kinases in mycobacteria (PMID 19019160).
  reverse direction; inhibited by GarA
  values for wildtype, pH 8.5, 37.0 °C: Km(NH3) 0.045 M, kcat(NH3) 24 s^-1
Pyrobaculum islandicum: glutamate dehydrogenase (EC 1.4.1.2), Q9Y8I4. Source: Enzymological characteristics of the hyperthermostable NAD-dependent glutamate dehydrogenase from the archaeon Pyrobaculum islandicum and effects of denaturants and organic solvents (PMID 9603828).
  forward direction; pH 9.7, 50 °C; Vmax 5.333e-05 katal g^-1, Km(NAD+) 2.5e-05 M, concentration(NAD+) 0 to 0.00125 M, Km(L-Glutamate) 0.00017 M, concentration(L-Glutamate) 0 to 0.01 M, Vmax/Km(NAD+) 2.167 katal M^-1 g^-1
  reverse direction; pH 8.7, 50 °C; Km(NADH) 5e-06 M, Km(NH3) 0.0097 M, Vmax 0.0006 katal g^-1, concentration(NADH) 0 to 0.0002 M, concentration(2-Oxoglutarate) 0 to 0.01 M, Km(2-Oxoglutarate) 6.6e-05 M, concentration(NH3) 0 to 0.2 M
Pyrococcus furiosus: glutamate dehydrogenase [NAD(P)+] (EC 1.4.1.3), gdhA (P80319). Source: Characterization of an extremely thermostable glutamate dehydrogenase: a key enzyme in the primary metabolism of the hyperthermophilic archaebacterium, Pyrococcus furiosus (PMID 1576153).
  reverse direction; rate law Michaelis-Menten; pH 7.15, 85 °C; Km(2-Oxoglutarate) 0.0045 ± 0.0003 M, concentration(NADH) 0.003 M, concentration(2-Oxoglutarate) 0 to 0.01 M, concentration(NH3) 0.02 M
  reverse direction; rate law Michaelis-Menten; pH 7.15, 85 °C; concentration(NADH) 0 to 0.003 M, concentration(NH3) 0.02 M, concentration(2-Oxoglutarate) 0.01 M, Km(NADH) 0.00098 ± 5e-05 M
  forward direction; rate law Michaelis-Menten; pH 7.15, 85 °C; concentration(NAD+) 0.003 M, concentration(L-Glutamate) 0 to 0.01 M, Km(L-Glutamate) 0.00166 ± 0.0002 M
  forward direction; rate law Michaelis-Menten; pH 7.15, 85 °C; Km(NAD+) 0.00053 ± 8e-05 M, concentration(NAD+) 0 to 0.003 M, concentration(L-Glutamate) 0.01 M, Vmax 0.0027 mol s^-1 g^-1
Pyrococcus horikoshii: glutamate dehydrogenase [NAD(P)+] (EC 1.4.1.3), gdhA (P0CL73). Source: Heat effect on the structure and activity of the recombinant glutamate dehydrogenase from a hyperthermophilic archaeon Pyrococcus horikoshii (PMID 12590923).
  reverse direction; rate law Michaelis-Menten; recombinant; pH 7.6, 90 °C; Km(NADH) 8.3e-05 ± 4e-06 M, kcat 374.5 ± 17.74 s^-1
Rattus norvegicus: glutamate dehydrogenase [NAD(P)+] (EC 1.4.1.3).
  forward direction; rate law Michaelis-Menten; pH 7.6, 37 °C; Vmax 3.205e-10 mol/s, concentration(NAD+) 0.001 M, Km(L-Glutamate) 2.127e-05 M, concentration(L-Glutamate) 0 to 0.05 M
  forward direction; rate law Competitive inhibition; pH 7.6, 37 °C; Km(L-Glutamate) 6.863e-05 M, concentration(NAD+) 0.001 M, Vmax 3.115e-10 mol/s, concentration(L-Glutamate) 0 to 0.05 M
Rattus norvegicus: glutamate dehydrogenase [NAD(P)+] (EC 1.4.1.3). Source: Purification and characterization of glutamate dehydrogenase as another isoprotein binding to the membrane of rough endoplasmic reticulum (PMID 10618641).
  forward direction; tissue liver; pH 9.5, 22 °C; concentration(NAD+) 0.0014 M, Km(L-Glutamate) 0.00593 ± 0.00024 M, concentration(L-Glutamate) 0 to 0.025 M
  forward direction; tissue liver; pH 9.5, 22 °C; concentration(L-Glutamate) 0.025 M, Km(NAD+) 0.000924 ± 3.5e-05 M, concentration(NAD+) 0 to 0.0014 M
Rattus norvegicus: glutamate dehydrogenase [NAD(P)+] (EC 1.4.1.3), Glud1 (P10860). Source: Purification and characterization of glutamate dehydrogenase as another isoprotein binding to the membrane of rough endoplasmic reticulum (PMID 10618641).
  forward direction; tissue liver; pH 9.5, 22 °C; concentration(L-Glutamate) 0 to 0.025 M, Km(L-Glutamate) 0.00461 ± 0.00032 M, concentration(NAD+) 0.0014 M
  forward direction; tissue liver; pH 9.5, 22 °C; Km(NAD+) 0.000364 ± 2.6e-05 M, concentration(NAD+) 0 to 0.0014 M, concentration(L-Glutamate) 0.025 M
Salmonella typhimurium: glutamate dehydrogenase (NADP+) (EC 1.4.1.4), gdhA (P15111). Source: Importance of lysine-286 at the NADP site of glutamate dehydrogenase from Salmonella typhimurium (PMID 1510967).
  reverse direction; rate law Michaelis-Menten; recombinant; pH 8, 25 °C; kcat/Km(NADH) 1.033e+04 M^-1 s^-1, Km(NADH) 0.002 M, concentration(2-Oxoglutarate) 0.002 to 0.005 M, kcat 20.33 s^-1, concentration(NH3) 0.05 M, concentration(unknown compound) 0.0004 mg/ml, concentration(NADH) 0.0003 to 0.002 M
  reverse direction
Spermophilus richardsonii: glutamate dehydrogenase [NAD(P)+] (EC 1.4.1.3). Source: Glutamate dehydrogenase from liver of euthermic and hibernating Richardson's ground squirrels: evidence for two distinct enzyme forms (PMID 11235914).
  reverse direction; tissue liver; pH 7.5, 37 °C; concentration(NH3) 0.1 M, Km(2-Oxoglutarate) 0.0001 ± 1e-05 M, Km(NH3) 0.007 ± 0.00069 M, concentration(NADH) 0.00015 M, concentration(2-Oxoglutarate) 0.0075 M
  reverse direction; tissue liver; pH 7.5, 5 °C; concentration(2-Oxoglutarate) 0.0075 M, concentration(NADH) 0.00015 M, concentration(NH3) 0.1 M, Km(2-Oxoglutarate) 0.00366 ± 0.00034 M, Km(NH3) 0.0247 ± 1e-05 M
  reverse direction; tissue liver; pH 7.5, 37 °C; concentration(NADH) 0.00015 M, Km(NH3) 0.0158 ± 0.00144 M, concentration(NH3) 0.1 M, concentration(2-Oxoglutarate) 0.0075 M, Km(2-Oxoglutarate) 0.00098 ± 8e-05 M
  reverse direction; tissue liver; pH 7.5, 5 °C; Km(NH3) 0.0121 ± 0.00095 M, concentration(2-Oxoglutarate) 0.0075 M, concentration(NH3) 0.1 M, concentration(NADH) 0.00015 M, Km(2-Oxoglutarate) 0.00043 ± 2e-05 M
  forward direction; tissue liver; pH 7.5, 37 °C; concentration(NAD+) 0.0015 M, concentration(L-Glutamate) 0.05 M, Km(L-Glutamate) 0.00203 ± 0.00017 M
  forward direction; tissue liver; pH 7.5, 5 °C; Km(L-Glutamate) 0.0005 ± 5e-05 M, concentration(L-Glutamate) 0.05 M, concentration(NAD+) 0.0015 M
  forward direction; tissue liver; pH 7.5, 37 °C; concentration(L-Glutamate) 0.05 M, concentration(NAD+) 0.0015 M, Km(L-Glutamate) 0.0052 ± 0.00047 M
  forward direction; tissue liver; pH 7.5, 5 °C; Km(L-Glutamate) 0.00025 ± 2e-05 M, concentration(L-Glutamate) 0.05 M, concentration(NAD+) 0.0015 M
  forward direction; tissue liver; inhibited by ATP
  forward direction; tissue liver; inhibited by GTP
  reverse direction; tissue liver; inhibited by ATP
  reverse direction; tissue liver; inhibited by NaI
  reverse direction; tissue liver; inhibited by Potassium nitrate
  forward direction; tissue liver; activated by ADP; rate law Activation; pH 7.5, 37 °C; concentration(NAD+) 0.0015 M, concentration(L-Glutamate) 0.05 M, Activation constant(ADP) 0.000181 ± 3.8e-06 M
  forward direction; tissue liver; activated by ADP; rate law Activation; pH 7.5, 5 °C; concentration(NAD+) 0.0015 M, Activation constant(ADP) 3.2e-05 ± 2e-06 M, concentration(L-Glutamate) 0.05 M
  forward direction; tissue liver; activated by ADP; rate law Activation; pH 7.5, 37 °C; concentration(NAD+) 0.0015 M, concentration(L-Glutamate) 0.05 M, Activation constant(ADP) 0.00058 ± 5.2e-05 M
  forward direction; tissue liver; activated by ADP; rate law Activation; pH 7.5, 5 °C; concentration(NAD+) 0.0015 M, concentration(L-Glutamate) 0.05 M, Activation constant(ADP) 1.1e-05 ± 1e-06 M
  reverse direction; tissue liver; activated by ADP; rate law Activation; pH 7.5, 37 °C; concentration(NADH) 0.00015 M, concentration(NH3) 0.1 M, Activation constant(ADP) 2.9e-05 ± 2.3e-06 M, concentration(2-Oxoglutarate) 0.0075 M
  reverse direction; tissue liver; activated by ADP; rate law Activation; pH 7.5, 5 °C; concentration(NADH) 0.00015 M, concentration(2-Oxoglutarate) 0.0075 M, concentration(NH3) 0.1 M, Activation constant(ADP) 3.2e-05 ± 2.1e-06 M
  reverse direction; tissue liver; activated by ADP; rate law Activation; pH 7.5, 37 °C; concentration(2-Oxoglutarate) 0.0075 M, concentration(NADH) 0.00015 M, Activation constant(ADP) 4.1e-05 ± 7.5e-07 M, concentration(NH3) 0.1 M
  reverse direction; tissue liver; activated by ADP; rate law Activation; pH 7.5, 5 °C; concentration(NH3) 0.1 M, Activation constant(ADP) 1.2e-05 ± 1.1e-06 M, concentration(NADH) 0.00015 M, concentration(2-Oxoglutarate) 0.0075 M
  forward direction; tissue liver; inhibited by Sodium acetate
  forward direction; tissue liver; inhibited by NaI
  forward direction; tissue liver; inhibited by Potassium nitrate
  reverse direction; tissue liver; inhibited by GTP
  reverse direction; tissue liver; inhibited by Sodium acetate
  forward direction; tissue liver; activated by AMP; rate law Activation; pH 7.5, 37 °C; Activation constant(AMP) 0.00072 ± 4e-05 M, concentration(L-Glutamate) 0.05 M, concentration(NAD+) 0.0015 M
  forward direction; tissue liver; activated by NaCl; rate law Activation; pH 7.5, 37 °C; concentration(L-Glutamate) 0.05 M, Activation constant(NaCl) 0.26 ± 0.022 M, concentration(NAD+) 0.0015 M
  forward direction; tissue liver; activated by KCl; rate law Activation; pH 7.5, 37 °C; concentration(L-Glutamate) 0.05 M, concentration(NAD+) 0.0015 M, Activation constant(KCl) 0.0426 ± 0.0034 M
  forward direction; tissue liver; activated by AMP; rate law Activation; pH 7.5, 5 °C; concentration(NAD+) 0.0015 M, concentration(L-Glutamate) 0.05 M, Activation constant(AMP) 0.00011 ± 9e-06 M
  forward direction; tissue liver; activated by Leucine; rate law Activation; pH 7.5, 5 °C; Activation constant(Leucine) 0.00119 ± 0.00011 M, concentration(NAD+) 0.0015 M, concentration(L-Glutamate) 0.05 M
  forward direction; tissue liver; activated by KCl; rate law Activation; pH 7.5, 5 °C; concentration(L-Glutamate) 0.05 M, concentration(NAD+) 0.0015 M, Activation constant(KCl) 0.0334 ± 0.0041 M
  forward direction; tissue liver; activated by AMP; rate law Activation; pH 7.5, 37 °C; Activation constant(AMP) 0.00036 ± 2e-05 M, concentration(NAD+) 0.0015 M, concentration(L-Glutamate) 0.05 M
  forward direction; tissue liver; activated by NaCl; rate law Activation; pH 7.5, 37 °C; concentration(L-Glutamate) 0.05 M, concentration(NAD+) 0.0015 M, Activation constant(NaCl) 0.331 ± 0.029 M
  forward direction; tissue liver; activated by KCl; rate law Activation; pH 7.5, 37 °C; concentration(L-Glutamate) 0.05 M, concentration(NAD+) 0.0015 M, Activation constant(KCl) 0.344 ± 0.03 M
  forward direction; tissue liver; activated by Sodium acetate; rate law Activation; pH 7.5, 37 °C; concentration(L-Glutamate) 0.05 M, Activation constant(Sodium acetate) 0.00174 ± 0.0001 M, concentration(NAD+) 0.0015 M
  forward direction; tissue liver; activated by Leucine; rate law Activation; pH 7.5, 5 °C; concentration(L-Glutamate) 0.05 M, concentration(NAD+) 0.0015 M, Activation constant(Leucine) 0.00044 ± 2e-05 M
  forward direction; tissue liver; activated by KCl; rate law Activation; pH 7.5, 5 °C; Activation constant(KCl) 0.0027 ± 0.00027 M, concentration(L-Glutamate) 0.05 M, concentration(NAD+) 0.0015 M
  reverse direction; tissue liver; activated by AMP; rate law Activation; pH 7.5, 37 °C; concentration(NH3) 0.1 M, Activation constant(AMP) 0.000101 ± 9.9e-06 M, concentration(NADH) 0.00015 M, concentration(2-Oxoglutarate) 0.0075 M
  reverse direction; tissue liver; activated by NaCl; rate law Activation; pH 7.5, 37 °C; Activation constant(NaCl) 0.0251 ± 0.0014 M, concentration(2-Oxoglutarate) 0.0075 M, concentration(NADH) 0.00015 M, concentration(NH3) 0.1 M
  reverse direction; tissue liver; activated by KCl; rate law Activation; pH 7.5, 37 °C; concentration(NADH) 0.00015 M, concentration(2-Oxoglutarate) 0.0075 M, Activation constant(KCl) 0.126 ± 0.0069 M, concentration(NH3) 0.1 M
  reverse direction; tissue liver; activated by NaI; rate law Activation; pH 7.5, 37 °C; Activation constant(NaI) 0.0311 ± 0.0019 M, concentration(NH3) 0.1 M, concentration(NADH) 0.00015 M, concentration(2-Oxoglutarate) 0.0075 M
  reverse direction; tissue liver; activated by AMP; rate law Activation; pH 7.5, 5 °C; concentration(NADH) 0.00015 M, concentration(NH3) 0.1 M, concentration(2-Oxoglutarate) 0.0075 M, Activation constant(AMP) 0.00011 ± 8.5e-06 M
  reverse direction; tissue liver; activated by KCl; rate law Activation; pH 7.5, 5 °C; concentration(2-Oxoglutarate) 0.0075 M, concentration(NH3) 0.1 M, concentration(NADH) 0.00015 M, Activation constant(KCl) 0.0309 ± 0.0023 M
  reverse direction; tissue liver; activated by Sodium acetate; rate law Activation; pH 7.5, 5 °C; concentration(2-Oxoglutarate) 0.0075 M, concentration(NADH) 0.00015 M, concentration(NH3) 0.1 M, Activation constant(Sodium acetate) 0.00398 ± 0.00035 M
  reverse direction; tissue liver; activated by AMP; rate law Activation; pH 7.5, 37 °C; concentration(NH3) 0.1 M, concentration(2-Oxoglutarate) 0.0075 M, concentration(NADH) 0.00015 M, Activation constant(AMP) 9.3e-05 ± 6.6e-06 M
  reverse direction; tissue liver; activated by NaCl; rate law Activation; pH 7.5, 37 °C; concentration(NADH) 0.00015 M, concentration(2-Oxoglutarate) 0.0075 M, concentration(NH3) 0.1 M, Activation constant(NaCl) 0.0106 ± 0.00091 M
  reverse direction; tissue liver; activated by KCl; rate law Activation; pH 7.5, 37 °C; concentration(2-Oxoglutarate) 0.0075 M, concentration(NH3) 0.1 M, concentration(NADH) 0.00015 M, Activation constant(KCl) 0.00299 ± 0.00024 M
  reverse direction; tissue liver; activated by NaI; rate law Activation; pH 7.5, 37 °C; Activation constant(NaI) 0.106 ± 0.0091 M, concentration(NH3) 0.1 M, concentration(NADH) 0.00015 M, concentration(2-Oxoglutarate) 0.0075 M
  reverse direction; tissue liver; activated by Leucine; rate law Activation; pH 7.5, 5 °C; concentration(NADH) 0.00015 M, concentration(NH3) 0.1 M, Activation constant(Leucine) 0.00232 ± 0.00025 M, concentration(2-Oxoglutarate) 0.0075 M
  reverse direction; tissue liver; activated by KCl; rate law Activation; pH 7.5, 5 °C; concentration(2-Oxoglutarate) 0.0075 M, concentration(NADH) 0.00015 M, concentration(NH3) 0.1 M, Activation constant(KCl) 0.00275 ± 0.00027 M
  reverse direction; tissue liver; activated by Sodium acetate; rate law Activation; pH 7.5, 5 °C; Activation constant(Sodium acetate) 0.00421 ± 0.00038 M, concentration(NH3) 0.1 M, concentration(NADH) 0.00015 M, concentration(2-Oxoglutarate) 0.0075 M
Sulfolobus solfataricus: glutamate dehydrogenase [NAD(P)+] (EC 1.4.1.3), gdhA-2 (P80053). Source: Purification and properties of an extreme thermostable glutamate dehydrogenase from the archaebacterium Sulfolobus solfataricus (PMID 1899341).
  reverse direction; rate law Michaelis-Menten; pH 7.6, 70 °C; Vmax 0.006667 M s^-1 g^-1, Km(2-Oxoglutarate) 0.0006 M, concentration(NH3) 0.1 M, concentration(2-Oxoglutarate) 0 to 0.007 M, concentration(NADH) 0.0002 M
  reverse direction; rate law Michaelis-Menten; pH 7.6, 70 °C; Km(NADH) 7e-06 M, concentration(NH3) 0.1 M, concentration(NADH) 0 to 0.0002 M, concentration(2-Oxoglutarate) 0.007 M
  forward direction; rate law Michaelis-Menten; pH 7.6, 70 °C; Km(L-Glutamate) 0.0003 M, concentration(NAD+) 0.0002 M, concentration(L-Glutamate) 0 to 0.007 M
  forward direction; rate law Michaelis-Menten; pH 7.6, 70 °C; concentration(L-Glutamate) 0.007 M, concentration(NAD+) 0 to 0.0002 M, Km(NAD+) 6.3e-05 M
Thermococcus kodakaraensis: glutamate dehydrogenase [NAD(P)+] (EC 1.4.1.3), gdhA (O59650). Source: Sequence analysis of glutamate dehydrogenase (GDH) from the hyperthermophilic archaeon Pyrococcus sp. KOD1 and comparison of the enzymatic characteristics of native and recombinant GDHs (PMID 9520268).
  reverse direction; rate law Michaelis-Menten; pH 7.6, 70 °C; kcat 90 s^-1, concentration(NH3) 0.05 M, concentration(NADH) 4e-05 to 0.0001 M, concentration(2-Oxoglutarate) 0.0008 M, Km(NADH) 9e-05 M, kcat/Km(NADH) 1.005e+06 M^-1 s^-1